A biochemical reaction

Equation:
CMP + Orthophosphate <=> Cytosine + D-Ribose 1,5-bisphosphate

Compounds:
- Orthophosphate (C00009, H3PO4)
- CMP (C00055, C9H14N3O8P)
- Cytosine (C00380, C4H5N3O)
- D-Ribose 1,5-bisphosphate (C01151, C5H12O11P2)

Substrate-product pairs:
- CMP / Cytosine (RC00063)

Pathways:
- Pyrimidine metabolism (map00240)
- Metabolic pathways (map01100)
- Nucleotide metabolism (map01232)

Modules:
- Pentose bisphosphate pathway (nucleoside degradation), archaea, nucleoside/NMP => 3-PGA/glycerone phosphate (M00968)

The reaction described above: CMP:phosphate (5-phospho-alpha-D-ribosyl)transferase
KEGG reaction R10837

Enzymes:
- AMP phosphorylase (EC 2.4.2.57)

Orthologs:
- AMP phosphorylase (deoA, K18931)

References:
- Aono R et al. Enzymatic characterization of AMP phosphorylase and ribose-1,5-bisphosphate isomerase functioning in an archaeal AMP metabolic pathway. J Bacteriol 194:6847-55 (2012) PMID:23065974
